Reaction: O2 + 2-Oxoglutarate + Gibberellin A1 <-> H2O + CO2 + Succinate + 2beta-Hydroxygibberellin 1 (SABIO-RK)